succinate(2-) (Homo sapiens): relations recorded in Recon X
These relations were computed from reaction records, so a cited paper may support only one of the underlying steps.

succinate(2-) is produced from 2-oxoglutarate(2-) [PMID 164442, 194596, 214345, 627563, 687595, 1323838 and 177 more]; 4-(trimethylammonio)butanoate [PMID 6497835, 9753662, 20599753]; 4-oxobutanoate [PMID 656447, 3190233, 4066712, 7616245, 7814412, 9683595 and 1 more]; L-proline [PMID 2543975, 3034602, 12714038]; N(6),N(6),N(6)-trimethyl-L-lysine [PMID 627563, 11431483, 11802770]; acetoacetate [PMID 10964512, 11756565]; fumarate(2-) [PMID 6945861]; phytanoyl-CoA(4-) [PMID 8954107, 9326940]; procollagen L-lysine; succinyl-CoA(5-) [PMID 8751852, 9765290, 9765291, 10727444, 10964512, 11756565 and 7 more].
succinate(2-) is used to produce 4-oxobutanoate [PMID 656447, 3190233, 4066712, 7616245, 7814412]; acetoacetate [PMID 10964512, 11756565]; adenosine 5'-monophosphate; fumarate(2-) [PMID 2843227, 6945861, 8682198, 14249115, 14946179, 15652751 and 9 more]; succinyl-CoA(5-) [PMID 9765291, 10964512, 11756565]; ubiquinol-10 [PMID 2843227, 14249115, 14946179, 15652751, 15987702, 16143825 and 7 more].
succinate(2-) reacts with FAD [PMID 6945861]; acetoacetyl-CoA(4-) [PMID 10964512, 11756565]; coenzyme A(4-) [PMID 9765291]; coenzyme Q10 [PMID 2843227, 8682198, 14249115, 14946179, 15652751, 15987702 and 8 more].